microRNA: hsa-miR-3176
Species: Homo sapiens
Database: miRTarBase
Content: experimentally tested microRNA to target interactions; genes are those of the organism named

Weak evidence from CLASH, PMID 23622248 (14):
H2BC11, ZNF689, BLOC1S6, TAGLN2, TIMM17B, NME2, STARD7, ACTB, PPIL1, UTP14C, PPAN, POLR1F, RPS10, HMGCS1

Weak evidence from HITS-CLIP, PMID 19536157 (7):
- FEM1A (fem-1 homolog A)
- BKGD (beta-keto-L-gulonate decarboxylase)
- LINC00598 (long independently transcribed non-coding RNA 598)
- CABP4 (calcium binding protein 4)
- SVOP (SV2 related protein)
- CYCS (cytochrome c, somatic)
- TMEM184A (transmembrane protein 184A)

Weak evidence from HITS-CLIP, PMID 23313552 (12):
- LIMD1 (LIM domain containing 1)
- HAUS5 (HAUS augmin like complex subunit 5)
- RAB30 (RAB30, member RAS oncogene family)
- MAU2 (MAU2 sister chromatid cohesion factor)
- HAS2 (hyaluronan synthase 2)
- LGSN (lengsin, lens protein with glutamine synthetase domain)
- SF3B3 (splicing factor 3b subunit 3)
- KCNK6 (potassium two pore domain channel subfamily K member 6)
- ZNF878 (zinc finger protein 878)
- SLC25A34 (solute carrier family 25 member 34)
- PGM2L1 (phosphoglucomutase 2 like 1)
- GABPB1 (GA binding protein transcription factor subunit beta 1)

Weak evidence from HITS-CLIP, PMID 23824327 (33):
ANAPC7, CARHSP1, CEP104, COQ7, DBT, FAM221B, FBXO44, FUT1, FUT2, GDE1, GMEB1, IDE, ITGA1, LIPC, MACF1, MED28, NEK8, NPHP3, NUDT3, OPA3, ORAI2, PRR13, ROR1, SCO1, SKIC3,
SLC1A2, SLC25A11, SLC35E3, SLC38A5, TENT5B, TOMM40, ZC2HC1C, ZNF274

Weak evidence from PAR-CLIP, PMID 20371350 (2):
- IGFBP5 (insulin like growth factor binding protein 5)
- P2RX3 (purinergic receptor P2X 3)

Weak evidence from PAR-CLIP, PMID 21572407 (1):
- FICD (FIC domain protein adenylyltransferase)

Weak evidence from PAR-CLIP, PMID 22012620 (3):
- SFT2D2 (SFT2 domain containing 2)
- FRK (fyn related Src family tyrosine kinase)
- CELF1 (CUGBP Elav-like family member 1)

Weak evidence from PAR-CLIP, PMID 22291592 (3):
- GPAM (glycerol-3-phosphate acyltransferase, mitochondrial)
- INO80D (INO80 complex subunit D)
- TNPO2 (transportin 2)

Weak evidence from PAR-CLIP, PMID 23446348 (18):
CEP89, CYP20A1, DSTYK, ESR2, IFNAR1, LSM3, NKAP, NPFFR1, NT5C2, QRFPR, RAB11FIP4, SDHAF1, SFTPB, SLC25A15, SLC35F6, SMIM14, SP4, ZNF865

Weak evidence from PAR-CLIP, PMID 23592263 (4):
CAPN15, CHTF8, PHF13, SERAC1

Weak evidence from PAR-CLIP, PMID 23708386 (1):
- H4C7 (H4 clustered histone 7)

Weak evidence from PAR-CLIP, PMID 26701625 (5):
IRF2BPL, KCNC4, PKM, PTPA, USP22

Weak evidence from PAR-CLIP, PMID 27292025 (3):
- STC2 (stanniocalcin 2)
- IFITM3 (interferon induced transmembrane protein 3)
- ST8SIA3 (ST8 alpha-N-acetyl-neuraminide alpha-2,8-sialyltransferase 3)
